Data on one enzyme class from the literature (BRENDA) (part 2 of 2)
Reaction: anthranilate + N,N-dimethyl-1,4-phenylenediamine + 2 NAD+ = 2-(4-dimethylaminophenyl)diazenylbenzoate + 2 NADH + 2 H+

kcat/KM:
- 0.03 mM-1 s-1 for Methyl red (mutant enzyme N96A, at pH 7.4 and 30°C); Shewanella oneidensis [Cao 2017]
- 0.03 mM-1 s-1 for NADH (mutant enzyme Y119A, at pH 7.4 and 30°C); Shewanella oneidensis [Cao 2017]
- 0.04 mM-1 s-1 for NADH (mutant enzyme S16A, at pH 7.4 and 30°C); Shewanella oneidensis [Cao 2017]
- 0.05 mM-1 s-1 for NADH (mutant enzyme N96A, at pH 7.4 and 30°C); Shewanella oneidensis [Cao 2017]
- 0.07 mM-1 s-1 for NADH (mutant enzyme H143A, at pH 7.4 and 30°C); Shewanella oneidensis [Cao 2017]
- 0.09 mM-1 s-1 for Methyl red (mutant enzyme H143A, at pH 7.4 and 30°C); Shewanella oneidensis [Cao 2017]
- 0.09 mM-1 s-1 for NADH (mutant enzyme R59A, at pH 7.4 and 30°C); Shewanella oneidensis [Cao 2017]
- 0.13 mM-1 s-1 for Methyl red (mutant enzyme S16A, at pH 7.4 and 30°C); Shewanella oneidensis [Cao 2017]
- 0.14 mM-1 s-1 for NADH (mutant enzyme R139A, at pH 7.4 and 30°C); Shewanella oneidensis [Cao 2017]
- 0.18 mM-1 s-1 for NADH (wild type enzyme, at pH 7.4 and 30°C); Shewanella oneidensis [Cao 2017]
- 0.45 mM-1 s-1 for Methyl red (mutant enzyme R139A, at pH 7.4 and 30°C); Shewanella oneidensis [Cao 2017]
- 0.8 mM-1 s-1 for Methyl red (mutant enzyme R59A, at pH 7.4 and 30°C); Shewanella oneidensis [Cao 2017]
- 1.04 mM-1 s-1 for Methyl red (mutant enzyme Y119A, at pH 7.4 and 30°C); Shewanella oneidensis [Cao 2017]
- 2.51 mM-1 s-1 for NADH (mutant enzyme F117A, at pH 7.4 and 30°C); Shewanella oneidensis [Cao 2017]
- 2.93 mM-1 s-1 for Methyl red (wild type enzyme, at pH 7.4 and 30°C); Shewanella oneidensis [Cao 2017]
- 4.39 mM-1 s-1 for Methyl red (mutant enzyme F117A, at pH 7.4 and 30°C); Shewanella oneidensis [Cao 2017]

Specific activity:
- 0.626 µmol/min/mg (cofactor NADPH, pH 7.0, 25°C); Enterococcus faecalis [Punj 2009]
- 11.4 µmol/min/mg (substrate orange I, pH 7.4, 30°C); Bacillus sp. B29 [Ooi 2007]
- 137 µmol/min/mg (substrate amaranth, pH 7.1, 23°C); Enterococcus faecalis [Chen 2004]
- 139 µmol/min/mg (substrate orange II, pH 7.1, 23°C); Enterococcus faecalis [Chen 2004]
- 141.25 µmol/min/mg (purified recombinant enzyme, pH 4.0, 25°C); Rhodococcus opacus [Qi 2016]
- 167 µmol/min/mg (substrate ponceau S, pH 7.1, 23°C); Enterococcus faecalis [Chen 2004]
- 18 µmol/min/mg (substrate orange G, cofactor NADH, pH 7.4, 37°C); Lysinibacillus sphaericus [Misal 2014]
- 181 µmol/min/mg (substrate 4'-(dimethylamino)-azobenzene-2-carboxylic acid, pH 7.1, 23°C); Enterococcus faecalis [Chen 2004]
- 188.6 µmol/min/mg (purified recombinant enzyme, pH 7.4, 30°C, methyl red with FMN); Escherichia coli [Nakanishi 2001]
- 22 µmol/min/mg (substrate amaranth, cofactor NADPH, pH 7.4, 37°C); Lysinibacillus sphaericus [Misal 2014]
- 24.1 µmol/min/mg (substrate 1-(2-pyridylazo)-2-naphthol,pH 7.4, 30°C); Bacillus sp. B29 [Ooi 2007]
- 25 µmol/min/mg (substrate amaranth, cofactor FADH2, pH 7.4, 37°C); Lysinibacillus sphaericus [Misal 2014]
- 25.8 µmol/min/mg (30°C, pH 7.4, substrate 4'-(dimethylamino)-azobenzene-2-carboxylic acid); Geobacillus stearothermophilus [Matsumoto 2010]
- 26 µmol/min/mg (substrate amaranth, cofactor FMNH2, pH 7.4, 37°C); Lysinibacillus sphaericus [Misal 2014]
- 26.6 µmol/min/mg (substrate 4'-(dimethylamino)-azobenzene-2-carboxylic acid, pH 7.4, 30°C); Bacillus sp. B29 [Ooi 2007]
- 362.6 µmol/min/mg (purified recombinant enzyme, pH 7.4, 30°C, menadione with FMN); Escherichia coli [Nakanishi 2001]
- 441 µmol/min/mg (purified recombinant enzyme, pH 7.4, 30°C, ethyl red with FMN); Escherichia coli [Nakanishi 2001]
- 63 µmol/min/mg (substrate fast red E, cofactor NADH, pH 7.4, 37°C); Lysinibacillus sphaericus [Misal 2014]
- 63.9 µmol/min/mg (pH 7.4, 30°C); Escherichia coli [Nakanishi 2001]
- 7.3 µmol/min/mg (substrate acid red 88, pH 7.4, 30°C); Bacillus sp. B29 [Ooi 2007]
- 74 µmol/min/mg (substrate amaranth, cofactor NADH, pH 7.4, 37°C); Lysinibacillus sphaericus [Misal 2014]
- 98.9 µmol/min/mg (purified recombinant enzyme, pH 7.4, 30°C, methyl red with FAD); Escherichia coli [Nakanishi 2001]

Function:
- enzyme structure modeling, overview; Rhodococcus opacus [Qi 2016]
- structure homology modeling. An indigo carmine molecule is modeled into the active site using the molecular docking simulation, and the binding mode of indigo carmine is elucidated. Residue F105 plays a major role in the intersubunit aromatic interaction. Crystal structure analysis, overview; Bacillus smithii [Valenzuela-Garcia 2020]
- AzoR in its reduced form reveals a twisted butterfly bend of the isoalloxazine ring of the FMN cofactor and a rearrangement of solvent molecules. The enzyme performs a conformational change of the isoalloxazine ring and the solvent rearrangement upon reduction; Escherichia coli [Ito 2008]
- evolution (the enzyme belongs to the azoreductase type 1 family); Rhodococcus opacus [Qi 2016]
- physiological function (the enzyme catalyses the initial degradation step of azo dyes, characterized by one or more R1-N=N-R2 bonds); Rhodococcus opacus [Qi 2016]
- physiological function the enzyme is responsible for the degradation of azo compounds. Residue Arg59 decides the substrate specificity of AzoR; Escherichia coli [Ito 2008]

Localisation:
- cytoplasm; Escherichia coli [Ito 2005]
- cytosol; Escherichia coli, Enterococcus faecalis, Bacillus cereus, Enterococcus avium [Zahran 2019]

Source tissue:
- Bacillus smithii strain DSM 4216 grows over a wide temperature range of 25-65°C; Bacillus smithii [Valenzuela-Garcia 2020]

Variants:
- deletion of the azoR gene in Escherichia coli strain MG1655 has no strong influence on the 7NCCA reduction of the cells even though the pure enzyme displays a clear nitroreductase activity with this compound; Escherichia coli [Mercier 2013]
- F117A (the mutant shows 208% activity with Methyl Red and 176% activity with NADH compared to the wild type enzyme); Shewanella oneidensis [Cao 2017]
- F161A (inactive); Shewanella oneidensis [Cao 2017]
- F162A site-directed mutagenesis; Escherichia coli [Ito 2008]
- G140F (inactive); Shewanella oneidensis [Cao 2017]
- G141F (inactive); Shewanella oneidensis [Cao 2017]
- H143A (the mutant shows 19% activity with Methyl Red and 76% activity with NADH compared to the wild type enzyme); Shewanella oneidensis [Cao 2017]
- N121Q (115% of wild-type activity); Enterococcus faecalis [Sun 2017]
- N96A (the mutant shows 9% activity with Methyl Red and 37% activity with NADH compared to the wild type enzyme); Shewanella oneidensis [Cao 2017]
- R139A (the mutant shows 63% activity with Methyl Red and 78% activity with NADH compared to the wild type enzyme); Shewanella oneidensis [Cao 2017]
- R21G/N121A (136% of wild-type activity); Enterococcus faecalis [Sun 2017]
- R21G/N121Q (171% of wild-type activity); Enterococcus faecalis [Sun 2017]
- R21K (80% of wild-type activity); Enterococcus faecalis [Sun 2017]
- R21K/N121A (41% of wild-type activity); Enterococcus faecalis [Sun 2017]
- R21K/N121Q (40% of wild-type activity); Enterococcus faecalis [Sun 2017]
- R59A (the mutant shows 70% activity with Methyl Red and 83% activity with NADH compared to the wild type enzyme); Shewanella oneidensis [Cao 2017]
- R59A site-directed mutagenesis, the mutation enhances the Vmax value for p-methyl red 27fold with a 3.8fold increase of the Km value, residue Arg59 decides the substrate specificity of AzoR; Escherichia coli [Ito 2008]
- R59G mutation influences the formation of dilution-induced intermediates. Mutant R59G contains only two types of FMN, emitting at 530 nm and 600 nm; Escherichia coli [Feng 2015]
- S16A (the mutant shows 29% activity with Methyl Red and 49% activity with NADH compared to the wild type enzyme); Shewanella oneidensis [Cao 2017]
- W105A (complete loss of both affinity for FMN and enzyme activity); Enterococcus faecalis [Chen 2008]
- W105F (31fold decrease in vmax value, Km value similar to wild-type); Enterococcus faecalis [Chen 2008]
- W105G (complete loss of both affinity for FMN and enzyme activity); Enterococcus faecalis [Chen 2008]
- W105H (8fold decrease in vmax value, Km value similar to wild-type); Enterococcus faecalis [Chen 2008]
- W105Q (68fold decrease in vmax value, Km value similar to wild-type); Enterococcus faecalis [Chen 2008]
- W105Y (22% reduction in vmax value); Enterococcus faecalis [Chen 2008]
- W60D (the mutant retains more than 10% of wild type activity); Alkalihalobacillus wakoensis [Romero 2020]
- Y119A (the mutant shows 59% activity with Methyl Red and 44% activity with NADH compared to the wild type enzyme); Shewanella oneidensis [Cao 2017]
- Y120A site-directed mutagenesis; Escherichia coli [Ito 2008]
- Y127F (site-directed mutagenesis, Diffraction-quality crystals for the Y127F mutant cannot be obtained); Bacillus smithii [Valenzuela-Garcia 2020]
- Y151F (site-directed mutagenesis, structure comparison with the wild-type enzyme); Bacillus smithii [Valenzuela-Garcia 2020]

Subunits:
- enzyme structure modeling, overview; Rhodococcus opacus [Qi 2016]
- x * 23000, SDS-PAGE; Escherichia coli, Enterococcus faecalis [Nakanishi 2001, Sun 2017]
- x * 25000, SDS-PAGE; Rhodococcus opacus [Qi 2017]
- x * 25000, recombinant His-tagged enzyme, SDS-PAGE, x * 25350, about, His-tagged enzyme, sequence calculation; Rhodococcus opacus [Qi 2016]
- dimer (2 * 22766, calculated, 2 * 23000, SDS-PAGE); Bacillus sp. B29 [Ooi 2007]
- dimer (2 * 23000, SDS-PAGE); Escherichia coli, Geobacillus stearothermophilus, Enterococcus faecalis [Nakanishi 2001, Matsumoto 2010, Chen 2004]
- homodimer; Alkalihalobacillus wakoensis [Romero 2020]
- homodimer (2 * 23000, recombinant enzyme, SDS-PAGE); Bacillus smithii [Valenzuela-Garcia 2020]
- homodimer (x * 24000, SDS-PAGE); Chromobacterium violaceum [Verma 2019]
- monomer (1 * 29000, SDS-PAGE); Lysinibacillus sphaericus [Misal 2014]

Molecular weight:
- 29000 Da (gel filtration and PAGE); Lysinibacillus sphaericus [Misal 2014]
- 42000 Da (gel filtration); Escherichia coli [Nakanishi 2001]
- 42000 Da (gel fitlration); Escherichia coli [Nakanishi 2001]
- 43000 Da (gel filtration); Enterococcus faecalis [Chen 2004]
- 48000 Da (gel filtration); Bacillus sp. B29, Chromobacterium violaceum [Ooi 2007, Verma 2019]
- 48000 Da (gel fitlration); Geobacillus stearothermophilus [Matsumoto 2010]
- 48000 Da (recombinant enzyme, gel filtration); Bacillus smithii [Valenzuela-Garcia 2020]

pH optimum:
- 4; Rhodococcus opacus [Qi 2016, Qi 2017]
- 6.5; Staphylococcus sp. MEH038S [Fazeliyan 2021]
- 7 (assay at); Escherichia coli [Mercier 2013]
- 7 (recombinant enzyme); Bacillus smithii [Valenzuela-Garcia 2020]
- 7.4; Lysinibacillus sphaericus [Misal 2014]
- 7.4 (assay at); Escherichia coli [Nakanishi 2001]

Temperature optimum:
- 30 °C (assay at); Escherichia coli [Nakanishi 2001]
- 35 °C; Staphylococcus sp. MEH038S [Fazeliyan 2021]
- 35 °C (assay at); Escherichia coli [Mercier 2013]
- 50 °C; Rhodococcus opacus [Qi 2017]
- 53 °C; Rhodococcus opacus [Qi 2016]
- 65-80 °C (broad); Bacillus sp. B29 [Ooi 2007]
- 70 °C (recombinant enzyme); Bacillus smithii [Valenzuela-Garcia 2020]
- 75 °C; Lysinibacillus sphaericus [Misal 2014]
- 85 °C; Geobacillus stearothermophilus [Matsumoto 2010]

Temperature range:
- 10-50 °C (the enzyme activity drops largely after 50°C, and there is no activity left when temperature rises to 70°C); Rhodococcus opacus [Qi 2016]

pI:
- 4.92 (sequence calculation); Escherichia coli [Ito 2005]

pH stability:
- 4 (the mesoporous silicas-immobilized enzyme is active after incubation at pH 4.0 for 60 h); Rhodococcus opacus [Qi 2017]
- 6-10 (30°C, 1 h, more than 90% of maximum activity); Bacillus sp. B29 [Ooi 2007]

Thermal stability:
- the recombinant enzyme is an extremely stable indigo reductase, analysis of the structure of this highly thermostable indigo reductase and identification of the key amino acid residues responsible for the thermostability; Bacillus smithii [Valenzuela-Garcia 2020]
- 10-40 °C (purified recombinant enzyme, pH 7.0, 0.1 M sodium phosphate buffer, 30 min, stable at); Rhodococcus opacus [Qi 2016]
- 20-100 °C (purified recombinant wild-type enzyme, completely stable, while the mutant shows loss of 50% activity at about 55°C and inactivation at 90°C); Bacillus smithii [Valenzuela-Garcia 2020]
- 30 °C (stable for 1 month); Geobacillus stearothermophilus [Matsumoto 2010]
- 45 °C (stable for at least 1 h); Bacillus sp. B29 [Ooi 2007]
- 55 °C (purified recombinant enzyme, unfolding temperature); Rhodococcus opacus [Qi 2016]
- 65 °C (1 h, more than 50% residual activity); Bacillus sp. B29 [Ooi 2007]
- 65 °C (stable for 1 h); Geobacillus stearothermophilus [Matsumoto 2010]
- 70 °C (stable for 30 min); Lysinibacillus sphaericus [Misal 2014]
- 71 °C (apparent melting temperature); Alkalihalobacillus wakoensis [Romero 2020]

Stability:
- 50% of azoreductase is unfolded up to 2 M urea and complete denaturation stage is up to 4 M urea concentration, respectively. 55% of azoreductase is unfolded up to 2 M GdmCl condition; Chromobacterium violaceum [Verma 2019]
- activity is oxygen insensitive; Bacillus sp. B29 [Ooi 2007]
- more than 90% decolorization efficiency is observed under high-salt conditions (5-40 g/l NaCl); Staphylococcus sp. MEH038S [Fazeliyan 2021]
- non-immobilized enzyme shows a constant decrease in activity to become entirely inactive after 35 days, unlike activities of the immobilized biocatalysts (meso-cellular foams and mesoporous silica) which decline significantly during the first week and then they stabilize to retain ca. 27%-42% of the initial enzyme activity after 63 days; Rhodococcus opacus [Qi 2017]
- the recombinant enzyme is an extremely stable indigo reductase; Bacillus smithii [Valenzuela-Garcia 2020]

Oxidation stability:
- the enzyme is oxygen-insensitive; Rhodococcus opacus [Qi 2016]

Crystal structure:
- docking simulations. The isoalloxazine ring of FAD localizes at the same site and plays the same role as that of FMN in AzrA; Bacillus sp. (in: Bacteria) [Ooi 2012]
- in complex with FMN, sitting drop vapor diffusion method, using 0.17 M ammonium sulfate and 25.2% (w/v) PEG 4000; Alkalihalobacillus wakoensis [Romero 2020]
- in complex with FMN, to 2.07 A resolution. The AzoA monomer shows a typical NAD(P)-binding Rossmann fold with a highly conserved FMN binding pocket. A salt bridge between Arg18 and Asp184 restricts the size of the flavin binding pocket such that only FMN can bind; Enterococcus faecalis [Liu 2007]
- purified oxidized or reduced AzoR, free or in complex with inhibitor dicoumarol, hanging drop vapor diffusion method, mixing of equal volumes of 8 mg/ml protein in 10 mM Tris-HCl, pH 8.0, 100 mM NAD+ and 0.1 mM FMN with reservoir solution containing 200 mM NaOAc, 200 mM sodium cacodylate, pH 6.7, 15% w/v PEG 8000, and 3% v/v dimethyl sulfoxide, equilibration over reservoir solution, at 25 °C, 2 weeks, X-ray diffraction structure determination and analysis at 1.4-2.3 A resolution, molecular replacement using the 1.8 Å resolution structure of oxidized AzoR as a search model, modelling; Escherichia coli [Ito 2008]
- purified recombinant enzyme, sitting drop vapour-diffusion method, mixing 0.015 ml of 23 mg/ml protein in 10 mM Tris-HCl, pH 8.0, and 1 mM FMN, with an equal volume of reservoir solution containing 200 mM MgCl2, 30% v/v 2-propanol, and 100 mM HEPES, pH 7.5, equilibration over 0.5 ml reservoir solution, one week, 15°C, method optimization, crystal soaking in heavy metal solution with K2PtCl4, X-ray diffraction structure determination and analysis at 1.8-2.5 A resolution. FMN is tightly bound to the protein moiety, and this interaction is essential for the crystallization of AzoR; Escherichia coli [Ito 2005]
- purified recombinant His-tagged wild-type enzyme in complex with FMN/N-cyclohexyl-2-aminoethanesulfonate (CHES) and Y151F enzyme mutant in complex with FMN, sitting drop vapor diffusion method, mixing of 0.002 ml of 42 mg/ml protein solution with an equal volume of reservoir solution containing 40% PEG 600 and 100 mM CHES, pH 9.5 for the wild-type, and 36% PEG 600 and 100 mM phosphate-citrate buffer, pH 4.2 for the mutant, equilibration against 0.1 m reservoir resolution, 20°C, X-ray diffraction structure determination and analysis at 1.97 and 1.95 A resolution respectively, molecular replacement method. Diffraction-quality crystals for the Y127F mutant cannot be obtained; Bacillus smithii [Valenzuela-Garcia 2020]
- to 1.6 A resolution, space group F222, with unit-cell parameters a = 72.1, b = 95.5, c = 146.1 A; Pseudomonas putida [Correia 2011]

Cloning:
- cloning and sequence comparisons, recombinant expression of His-tagged enzyme in Escherichia coli strain BL21(DE3); Bacillus smithii [Valenzuela-Garcia 2020]
- expressed in Escherichia coli BL21(DE3) cells; Rhodococcus opacus, Shewanella oneidensis [Qi 2017, Cao 2017]
- expression in Escherichia coli; Escherichia coli, Pseudomonas putida, Bacillus sp. B29, Geobacillus stearothermophilus, Enterococcus faecalis [Nakanishi 2001, Correia 2011, Ooi 2007, Matsumoto 2010, Sun 2017, Langer 2013, Chen 2008, Chen 2004]
- expression in Escherichia coli Escherichia coli; Escherichia coli [Feng 2015]
- gene acpD, sequence comparisons, recombinant overexpression of the gene provides Escherichia coli strain JM109 with more than 800 times increased azoreductase activity; Escherichia coli [Nakanishi 2001]
- gene azoR, DNA and amino acid sequence determination and analysis, sequence comparisons and phylogenetic tree, recombinant expression of N-terminally His-tagged enzyme in Escherichia coli strain BL21(DE3); Rhodococcus opacus [Qi 2016]
- gene azoR, recombinant expression of His-tagged wild-type and mutant AzoR enzymes in Escherichia coli BL21(DE3) Escherichia coli; Escherichia coli [Ito 2008]
- gene azoR, recombinant overexpression of His-tagged enzyme in Escherichia coli strain XL1-Blue; Escherichia coli [Mercier 2013]

Purification:
- native enzyme 4500fold by anion exchange chromatography, Blue Sepharose affinity chromtography, gel filtration, hydroxyapatite chromatography, again anion exchange chromatography and hydrophobic interaction chromatography. Recombinant enzyme AcpD from Escherichia coli, strain JM109 by anion exchange chromatography, Blue Sepharose affinity chromtography, gel filtration, and chromatography on GIGAPITE resin, the purified gene product exhibits activity corresponding to that of the native azoreductase; Escherichia coli [Nakanishi 2001]
- Ni-NTA column chromatography; Chromobacterium violaceum [Verma 2019]
- Ni-Sepharose column chromatography; Alkalihalobacillus wakoensis [Romero 2020]
- recombinant His-tagged enzyme from Escherichia coli strain BL21(DE3) by nickel affinity chromatography; Rhodococcus opacus [Qi 2016]
- recombinant His-tagged enzyme from Escherichia coli strain XL1-Blue by nickel affinity chromatography; Escherichia coli [Mercier 2013]
- recombinant His-tagged wild-type and mutant AzoR enzymes from Escherichia coli BL21(DE3) by nickel affinity chromatography Escherichia coli; Escherichia coli [Ito 2008]
- recombinant His-tagged wild-type and mutant enzyme from Escherichia coli strain BL21(DE3) by cobalt affinity chromatography, dialysis, and ultrafiltration; Bacillus smithii [Valenzuela-Garcia 2020]

Application:
- the enzyme can be applied for textile wastewater treatment; Staphylococcus sp. MEH038S [Fazeliyan 2021]

KM (mM):
- Michaelis-Menten kinetics; Escherichia coli [Ito 2008]

Enzyme: EC 1.7.1.17: FMN-dependent NADH-azoreductase.
Names used:
- acpD; Escherichia coli [Nakanishi 2001]
- AZO; Escherichia coli, Enterococcus faecalis, Bacillus cereus, Enterococcus avium [Zahran 2019]
- azo-dye reductase (UniProt); Rhodococcus opacus [Qi 2016]
- AzoA; Enterococcus faecalis, Alkalihalobacillus wakoensis [Liu 2007, Chen 2008, Chen 2004, Romero 2020]
- AzoR; Escherichia coli, Rhodococcus opacus, Geobacillus stearothermophilus, Enterococcus faecalis, Shewanella oneidensis, Staphylococcus sp. MEH038S [Ito 2005, Ito 2008, Qi 2016, Mercier 2013, Matsumoto 2010, Sun 2017, Langer 2013, Feng 2015, Cao 2017, Fazeliyan 2021]
- AzoR1; Pseudomonas putida [Correia 2011]
- azoreductase; Escherichia coli, Rhodococcus opacus, Shewanella oneidensis [Ito 2005, Nakanishi 2001, Ito 2008, Mercier 2013, Qi 2017, Cao 2017]
- AzoRo; Rhodococcus opacus [Qi 2016, Qi 2017]
- AzrA; Bacillus sp. B29, Bacillus sp. (in: Bacteria) [Ooi 2007, Ooi 2012]
- AzrG; Geobacillus stearothermophilus [Matsumoto 2010]
- flavin-containing oxygen-insensitive azoreductase; Rhodococcus opacus [Qi 2016]
- FMN dependent azoreductase; Chromobacterium violaceum [Verma 2019]
- FMN-dependent methyl red reductase; Escherichia coli [Nakanishi 2001]
- FMN-dependent NADH-azo compound oxidoreductase; Escherichia coli [Ito 2005]
- FMN-dependent NADH-azo reductase; Escherichia coli [Ito 2005]
- FMN-dependent NADH-azoreductase; Escherichia coli, Bacillus smithii, Staphylococcus sp. MEH038S [Nakanishi 2001, Ito 2008, Valenzuela-Garcia 2020, Fazeliyan 2021]
- FMN-dependent NADH-azoreductase (UniProt); Rhodococcus opacus [Qi 2016]
- FMN-dependent-NADH azoreductase; Escherichia coli, Enterococcus faecalis, Bacillus cereus, Enterococcus avium [Zahran 2019]
- indigo reductase; Bacillus smithii [Valenzuela-Garcia 2020]
- NADH-azoreductase; Bacillus smithii [Valenzuela-Garcia 2020]

References:
[Ito 2005] Ito, K.; Nakanishi, M.; Lee, W.-C.; Sasaki, H.; Zenno,S.; Saigo, K.; Kitade, Y.; Tanokura, M. Crystallization and preliminary X-ray analysis of AzoR (azoreductase) from Escherichia coli (2005), Acta Crystallogr. Sect. F, 61, 399-402 .
[Nakanishi 2001] Nakanishi, M.; Yatome, C.; Ishida, N.; Kitade, Y. Putative ACP phosphodiesterase gene (acpD) encodes an azoreductase (2001), J. Biol. Chem., 276, 46394-46399 .
[Ito 2008] Ito, K.; Nakanishi, M.; Lee, W.-C.; Zhi, Y.; Sasaki, H.; Zenno, S.; Saigo, K.; Kitade, Y.; Tanokura, M. Expansion of substrate specificity and catalytic mechanism of azoreductase by X-ray crystallography and site-directed mutagenesis (2008), J. Biol. Chem., 283, 13889-13896 .
[Qi 2016] Qi, J.; Schloemann, M.; Tischler, D. Biochemical characterization of an azoreductase from Rhodococcus opacus 1CP possessing methyl red degradation ability (2016), J. Mol. Catal. B, 130, 9-17 .
[Mercier 2013] Mercier, C.; Chalansonnet, V.; Orenga, S.; Gilbert, C. Characteristics of major Escherichia coli reductases involved in aerobic nitro and azo reduction (2013), J.Appl. Microbiol., 115, 1012-1022 .
[Correia 2011] Correia, B.; Chen, Z.; Mendes, S.; Martins, L.; Bento, I. Crystallization and preliminary X-ray diffraction analysis of the azoreductase PpAzoR from Pseudomonas putida MET94 (2011), Acta Crystallogr. Sect. F, 67, 121-123 .
[Ooi 2007] Ooi, T.; Shibata, T.; Sato, R.; Ohno, H.; Kinoshita, S.; Thuoc, T.; Taguchi, S. An azoreductase, aerobic NADH-dependent flavoprotein discovered from Bacillus sp. Functional expression and enzymatic characterization (2007), Appl. Microbiol. Biotechnol., 75, 377-386 .
[Matsumoto 2010] Matsumoto, K.; Mukai, Y.; Ogata, D.; Shozui, F.; Nduko, J.M.; Taguchi, S.; Ooi, T. Characterization of thermostable FMN-dependent NADH azoreductase from the moderate thermophile Geobacillus stearothermophilus (2010), Appl. Microbiol. Biotechnol., 86, 1431-1438 .
[Liu 2007] Liu, Z.; Chen, H.; Shaw, N.; Hopper, S.; Chen, L.; Chen, S.; Cerniglia, C.; Wang, B. Crystal structure of an aerobic FMN-dependent azoreductase (AzoA) from Enterococcus faecalis (2007), Arch. Biochem. Biophys., 463, 68-77 .
[Sun 2017] Sun, J.; Kweon, O.; Jin, J.; He, G.; Li, X.; Cerniglia, C.; Chen, H. Mutation network-based understanding of pleiotropic and epistatic mutational behavior of Enterococcus faecalis FMN-dependent azoreductase (2017), Biochem. Biophys. Rep., 12, 240-244 .
[Langer 2013] Langer, S.; Nakanishi, S.; Mathes, T.; Knaus, T.; Binter, A.; Macheroux, P.; Mase, T.; Miyakawa, T.; Tanokura, M.; Mack, M. The flavoenzyme azobenzene reductase AzoR from Escherichia coli binds roseoflavin mononucleotide (RoFMN) with high affinity and is less active in its RoFMN form (2013), Biochemistry, 52, 4288-4295 .
[Misal 2014] Misal, S.A.; Lingojwar, D.P.; Lokhande, M.N.; Lokhande, P.D.; Gawai, K.R. Enzymatic transformation of nitro-aromatic compounds by a flavin-free NADH azoreductase from Lysinibacillus sphaericus (2014), Biotechnol. Lett., 36, 127-131 .
[Feng 2015] Feng, J.; Han, T.; Zhang, M.; Zhou, Y.; Wu, Q. Application of 2D fluorescence correlation method to investigate the dilution-induced heterogeneous distribution of the bound FMN in azoreductase (2015), Chin. Chem. Lett., 26, 210-214 .
[Punj 2009] Punj, S.; John, G. Purification and identification of an FMN-dependent NAD(P)H azoreductase from Enterococcus faecalis (2009), Curr. Issues Mol. Biol., 11, 59-66 .
[Ooi 2012] Ooi, T.; Ogata, D.; Matsumoto, K.; Nakamura, G.; Yu, J.; Yao, M.; Kitamura, M.; Taguchi, S. Flavin-binding of azoreductase Direct evidences for dual-binding property of apo-azoreductase with FMN and FAD (2012), J. Mol. Catal. B, 74, 204-208 .
[Chen 2008] Chen, H.; Xu, H.; Kweon, O.; Chen, S.; Cerniglia, C. Functional role of Trp-105 of Enterococcus faecalis azoreductase (AzoA) as resolved by structural and mutational analysis (2008), Microbiology, 154, 2659-2667 .
[Chen 2004] Chen, H.; Wang, R.; Cerniglia, C. Molecular cloning, overexpression, purification, and characterization of an aerobic FMN-dependent azoreductase from Enterococcus faecalis (2004), Protein Expr. Purif., 34, 302-310 .
[Romero 2020] Romero, E.; Savino, S.; Fraaije, M.W.; Loncar, N. Mechanistic and crystallographic studies of azoreductase AzoA from Bacillus wakoensis A01 (2020), ACS Chem. Biol., 15, 504-512 .
[Valenzuela-Garcia 2020] Valenzuela-Garcia, L.I.; Zapata, B.L.; Ramirez-Ramirez, N.; Huchin-Mian, J.P.; Robleto, E.A.; Ayala-Garcia, V.M.; Pedraza-Reyes, M. Novel biochemical properties and physiological role of the flavin mononucleotide oxidoreductase YhdA from Bacillus subtilis (2020), Appl. Environ. Microbiol., 86, e01688-20 .
[Verma 2019] Verma, K.; Kundu, D.; Kundu, L.M.; Singh, A.K.; Dubey, V.K. Folding and stability of recombinant azoreductase enzyme from Chromobacterium violaceum (2019), Enzyme Microb. Technol., 131, 109433 .
[Qi 2017] Qi, J.; Anke, M.; Szymanska, K.; Tischler, D. Immobilization of Rhodococcus opacus 1CP azoreductase to obtain azo dye degrading biocatalysts operative at acidic pH (2017), Int. Biodeter. Biodegrad., 118, 89-94 .
[Cao 2017] Cao, X.; Di, M.; Wang, J. Expansion of the active site of the azoreductase from Shewanella oneidensis MR-1 (2017), J. Mol. Graph. Model., 78, 213-220 .
[Zahran 2019] Zahran, S.; Ali-Tammam, M.; Hashem, A.; Aziz, R.; Ali, A. Azoreductase activity of dye-decolorizing bacteria isolated from the human gut microbiota (2019), Sci. Rep., 9, 5508 .
[Fazeliyan 2021] Fazeliyan, E.; Sadeghi, M.; Forouzandeh, S.; Doosti, A.; Mohammadi Moghadam, F.; Sedehi, M.; Emadi, Z.; Sadeghi, R. Decolorization mechanism, identification of an FMN-dependent NADH-azoreductase from a moderately halotolerant Staphylococcus sp. MEH038S, and toxicity assessment of biotransformed metabolites (2021), Water Environ. Res., 93, 2072-2083 .